# Ascorbate-specific permease IIC component ulaA (ulaA, b4193, UniProt P39301); also called Ascorbate-specific PTS system EIIC component

Organism: Escherichia coli K-12 MG1655
Location: Cell inner membrane; Multi-pass membrane protein
General function: Involved in phosphoenolpyruvate-dependent sugar phosphotransferase system
Specific function: The phosphoenolpyruvate-dependent sugar phosphotransferase system (PTS), a major carbohydrate active- transport system, catalyzes the phosphorylation of incoming sugar substrates concomitant with their translocation across the cell membrane. This system is involved in ascorbate transport

## Pathways
Ascorbate and aldarate metabolism (ec00053)

## Reactions
Protein N(pi)-phospho-L-histidine + Ascorbic acid <=> Protein histidine + L-Ascorbate 6-phosphate
Ascorbic acid + HPr - phosphorylated => L-ascorbate 6-phosphate + HPr + L-Ascorbate 6-phosphate

## Metabolites
Ascorbic acid; L-Ascorbate 6-phosphate; Phosphoenolpyruvic acid; Pyruvic acid

## Gene Ontology
Component: cell part; integral to membrane; intrinsic to membrane; membrane part
Process: carbohydrate transport; establishment of localization; phosphoenolpyruvate-dependent sugar phosphotransferase system; transport

## References
PMID 9278503, PMID 7610040, PMID 12374842, PMID 14996803, PMID 15919996, PMID 16738553, PMID 12644495